One subsystem of Ankrah2021 - Genome scale metabolic model of Drosophila gut microbe Lactobacillus brevis (BioModels MODEL2002040005), a genome-scale metabolic model of Levilactobacillus brevis: 3 reactions and 2 genes.

1. 2-dehydropantoate 2-reductase, EC 1.1.1.169
   2-Dehydropantoate + H+ + NADPH → NADP+ + (R)-Pantoate  (cytoplasm)
   Genes: LbDm2_1695 or LbDm2_1695 or LbDm2_1695

2. Aspartate 1-decarboxylase, EC 4.1.1.11, 4.1.1.15
   L-Aspartate + H+ → beta-Alanine + CO2  (cytoplasm)

3. Pantothenate kinase, EC 2.7.1.33
   ATP + (R)-Pantothenate → D-4-Phosphopantothenate + ADP + H+  (cytoplasm)
   Genes: LbDm2_1313

Subsystem: Vitamin B5 (pantothenate) biosynthesis